Metabolic pathways of B
Production of the polyketide 6-deoxyerythronolide B in the heterologous host Bacillus subtilis. Jana Kumpfmüller, et al. Appl Microbiol Biotechnol. 2016;100:1209-1220. PMC4717160, F5

Metabolic pathways of B. subtilis: connecting the propionate metabolism to heterologous 6dEB production. The map has been constructed from the KEGG Pathway Database [http://www.genome.jp/kegg/pathway.html#metabolism]

Candidate Homo sapiens genes, from OCR of the figure and alias matching: ACSS2, PLGLB1
